Drug group: Hexestrol
KEGG drug group DG02847

## Members
* D01641  Hexestrol (JAN/INN)
* D02018  Hexestrol diacetate (JAN)
